WRN
Type: protein
Organism: Homo sapiens
Identifier: Q14191
Protein name: Bifunctional 3'-5' exonuclease/ATP-dependent helicase WRN

Curated causal relations that act on it:
ABL1 (Tyrosine-protein kinase ABL1) up-regulates WRN by phosphorylation.
  Evidence (PMID 12944467; Homo sapiens, HeLa cell, leukemia cell): We thus hypothesized that wrn may interact with the abl tyrosine kinase in the dna damage response. Here, we provide evidence for a functional and physical interaction between wrn and c-abl, including wrn relocalization in response to dna damage, suggesting that this protein-protein interaction participates in a shared pathway of genome surveillance.

PRKDC (DNA-dependent protein kinase catalytic subunit) up-regulates WRN by phosphorylation at Ser440 (DTSYVIEsDEDLEME), Ser467 (DTSYVIEsDEDLEME).
  Evidence (PMID 24429382; Homo sapiens, HEK-293 cell): Here, we identify ser-440 and -467 in wrn as major phosphorylation sites mediated by dna-pk our findings indicate that phosphorylation of ser-440 and -467 in wrn are important for relocalization of wrn to nucleoli, and that it is required for efficient dsb repair.

ATR (Serine/threonine-protein kinase ATR) down-regulates the quantity of WRN by phosphorylation at Ser1141 (PEKAYSSsQPVISAQ).
  Evidence (PMID 26695548; Homo sapiens): Importantly, ATR-mediated phosphorylation targets Werner syndrome protein for ubiquitination and degradation. WRN is phosphorylated at serine 1141 by ATR in response to replication-associated DSBs A. WRN is heavily phosphorylated at S1141 in response to CPT treatment of cells.

ATR (Serine/threonine-protein kinase ATR) destabilizes WRN by phosphorylation at Ser1141 (PEKAYSSsQPVISAQ).
  Evidence (PMID 26695548; Homo sapiens, HeLa cell): A serine residue, S1141, in WRN is phosphorylated in vivo by the ATR kinase in response to replication stress. ATR-mediated WRN S1141 phosphorylation leads to ubiquitination of WRN, facilitating the reversible interaction of WRN with perturbed replication forks and subsequent degradation of WRN.

ATM (Serine-protein kinase ATM) acts, with unknown effect, on WRN by phosphorylation at Ser1141 (PEKAYSSsQPVISAQ), Ser1292 (MTIGMHLsQAVKAGC).
  Evidence (PMID 10608806; in vitro): We determined a general phosphorylation consensus sequence for ATM and identified putative in vitro targets by using glutathione S-transferase peptides as substrates. Putative ATM in vitro targets include p95/nibrin, Mre11, Brca1, Rad17, PTS, WRN, and ATM (S440) itself.